PRCP: innate immunity interactions
Curated in InnateDB. Organism: Homo sapiens.

- EGR1 interacts with PRCP (physical association; PRCP dna). chromatin immunoprecipitation assay, prostate cancer cell line, PMID 19032775